RHEA:73583: CTP(out) + UDP(in) = CTP(in) + UDP(out)

Left side:
- CTP [CTP(4−)] (outside): CHEBI:37563; formula C9H12N3O14P3, charge -4; SMILES Nc1ccn([C@@H]2O[C@H](COP(=O)([O-])OP(=O)([O-])OP(=O)([O-])[O-])[C@@H](O)[C@H]2O)c(=O)n1
- UDP [UDP(3−)] (inside): CHEBI:58223; formula C9H11N2O12P2, charge -3; SMILES O=c1ccn([C@@H]2O[C@H](COP(=O)([O-])OP(=O)([O-])[O-])[C@@H](O)[C@H]2O)c(=O)[nH]1
Right side:
- CTP [CTP(4−)] (inside): CHEBI:37563; formula C9H12N3O14P3, charge -4; SMILES Nc1ccn([C@@H]2O[C@H](COP(=O)([O-])OP(=O)([O-])OP(=O)([O-])[O-])[C@@H](O)[C@H]2O)c(=O)n1
- UDP [UDP(3−)] (outside): CHEBI:58223; formula C9H11N2O12P2, charge -3; SMILES O=c1ccn([C@@H]2O[C@H](COP(=O)([O-])OP(=O)([O-])[O-])[C@@H](O)[C@H]2O)c(=O)[nH]1
Reaction SMILES (left to right): NC1=NC(=O)N([C@@H]2O[C@H](COP(=O)([O-])OP(=O)([O-])OP(=O)([O-])[O-])[C@@H](O)[C@H]2O)C=C1.O=C1C=CN([C@@H]2O[C@H](COP(=O)([O-])OP(=O)([O-])[O-])[C@@H](O)[C@H]2O)C(=O)N1>>NC1=NC(=O)N([C@@H]2O[C@H](COP(=O)([O-])OP(=O)([O-])OP(=O)([O-])[O-])[C@@H](O)[C@H]2O)C=C1.O=C1C=CN([C@@H]2O[C@H](COP(=O)([O-])OP(=O)([O-])[O-])[C@@H](O)[C@H]2O)C(=O)N1
Status: approved, transport across a membrane, chemically balanced.

Enzymes curated in Swiss-Prot (2 proteins, 2 organisms):
- Homo sapiens (Human): SLC25A36, Solute carrier family 25 member 36 (Q96CQ1; experimental; PMID:25320081)
- Mus musculus (Mouse): Slc25a36, Solute carrier family 25 member 36 (Q922G0; by similarity)

Literature: PMID:25320081
